Nitrosamines
organism not stated, Comparative Toxicogenomics Database, MeSH D009602

Interactions in context:
- CYP2A6 protein results in increased metabolism of and results in increased activity of Nitrosamines (PMID 16470306)
- CYP2E1 protein results in increased metabolism of and results in increased activity of Nitrosamines (PMID 16470306)
